Pathway figure: piRNA biogenesis pathways
Paper: The dynamic interplay between viruses and host non-coding RNA species. Lorraine Matandirotya, et al. FEMS Microbiol Rev. 2026;50(NA). PMC12927659, F2

Caption: piRNA biogenesis pathways. (A) Primary piRNA pathway: in the nucleus, precursor piRNAs are transcribed from single-stranded and dual-stranded piRNA clusters by RNA polymerase II. piRNA precursors are then transported to Yb bodies near the mitochondrial surface for processing by the enzyme Zuc. The piRNA intermediates are loaded onto piwi proteins to create piRNA-piwi complexes or loaded onto Aub and fed into the ping-pong pathway. (B) Ping-pong pathway: piRNA-Aub complexes bind and cleave complementary precursor transcripts. The cleavage products are loaded onto Ago3, and these complexes in turn recognize and cleave their complementary substrates, generating more piRNA species. Created in BioRender. Whitehouse, A. (2026) https://BioRender.com/vvyj171
